ANXA6: pathway-derived functional interactions
Reactome functional interaction network. Organism: Homo sapiens.

ANXA6 is functionally linked, without direction, to [same complex, shared input] ANXA1, ANXA2, CAV3, DYSF, TRIM72.